# RPS3 (ribosomal protein S3)

Organism: Homo sapiens
Source: PhosphoSitePlus regulatory sites

Modified sites with a known effect (12):
- S6 phosphorylation: __MAVQIsKKRKFVA | function: activity, induced; intracellular localization | process: translation, altered | note: important for a cell survival in the stress condition | PMID 19059439
- K18 sumoylation: FVADGIFkAELNEFL | function: protein stabilization | PMID 21968017
- T42 phosphorylation: SGVEVRVtPTRTEII | domain KH_2 | function: intracellular localization | note: translocation to nucleus | PMID 17560175
- R64 dimethylation: NVLGEKGrRIRELTA | domain KH_2 | function: intracellular localization | note: regulates ribosome assembly | PMID 19460357
- R65 dimethylation: VLGEKGRrIRELTAV | domain KH_2 | function: intracellular localization | note: regulates ribosome assembly | PMID 19460357
- R67 dimethylation: GEKGRRIrELTAVVQ | domain KH_2 | function: intracellular localization | note: regulates ribosome assembly | PMID 19460357
- T70 phosphorylation: GRRIRELtAVVQKRF | domain KH_2 | function: activity, induced; molecular association, regulation; intracellular localization | process: apoptosis, altered | protein binding: E2F1 (disrupted); Akt1 (induced) | note: upregulates the endonuclease activity of RPS3 | PMID 20605787
- S209 phosphorylation: KPLPDHVsIVEPKDE | function: intracellular localization | PMID 21399639
- K214 sumoylation: HVSIVEPkDEILPTT | function: protein stabilization | PMID 21968017
- K214 ubiquitylation: HVSIVEPkDEILPTT | function: protein degradation; ubiquitination; intracellular localization | process: cell growth, inhibited; signaling pathway regulation | note: inhibits NF-kB translocation into the nucleus, and disrupts NF-kB signaling pathway, inhibits proliferation and metastasis | PMID 35951361; 36567344
- T221 phosphorylation: KDEILPTtPISEQKG | function: activity, induced; intracellular localization | process: translation, altered | note: nuclear accumulation; important for a cell survival in the stress condition | PMID 19059439; 21871177
- K230 sumoylation: ISEQKGGkPEPPAMP | function: protein stabilization | PMID 21968017

Protein type: Apoptosis; EC 4.2.99.18; RNA-binding; Ribosomal; Translation
UniProt: P23396
